miR-154-5p Affects the TGFB1/Smad3 Pathway on the Fibrosis of Diabetic Kidney Disease via Binding E3 Ubiquitin Ligase Smurf1
miR-154-5p Affects the TGFβ1/Smad3 Pathway on the Fibrosis of Diabetic Kidney Disease via Binding E3 Ubiquitin Ligase Smurf1. Che Bian, et al. Oxid Med Cell Longev. 2022;2022:7502632. PMC8814716, F8

Possible mechanism. In the normal glucose state, TGFβ1 activates TRI and TRII in small amounts, causing phosphorylated Smad2 and Smad3 to bind Smad4 as polymers, which enter the nucleus and participate in transcriptional regulation of fibrosis. Smurf1 inhibits TGFβ1 signaling by regulating the classical pathway of Smad3 through TRI ubiquitination (Ub) via Smad7 or directly through the potential pathway of Smad3 ubiquitination. In the high glucose state, TGFβ1/Smads pathway increases activation, causing more miR-154-5p to inhibit Smurf1, thus indirectly promoting TGFβ1/Smads pathway activation and promoting the renal fibrosis process. The effect of lentivirus for the inhibitor of miR-154-5p can block this reaction thus indirectly alleviating diabetic kidney disease.

Possible Homo sapiens genes, matched automatically to the figure's text: SMURF1, TGFB1, SMAD2, SMAD3, SMAD4, SMAD7
Possible Mus musculus genes, matched automatically to the figure's text: Smurf1, Tgfb1, Smad2, Smad3, Smad4, Smad7
